EHMT2: pathway-derived functional interactions
Reactome functional interaction network. Organism: Homo sapiens.

EHMT2 acts on [activation] TAF1A, TAF1B, TAF1C, TAF1D, TBP, UBTF.
EHMT2 acts on [catalysis, same complex, shared input] RPS27A, UBA52, UBB, UBC.
EHMT2 acts on [catalysis] ATF7IP, H3-3A, H3C1, H3C15, H4C1, TP53.
EHMT2 inhibits (-) and is acted on by [activation, inhibition, same complex, shared input] ANAPC1, ANAPC10, ANAPC11, ANAPC15, ANAPC16, ANAPC2, ANAPC4, ANAPC5, ANAPC7, CDC16, CDC23, CDC26, CDC27, FZR1, UBE2C, UBE2D1, UBE2E1, UBE2S.
EHMT2 inhibits (-) and is acted on by [activation, inhibition] CEBPB, NFKB1, RELA.
EHMT2 is acted on by [expression control] USF1.
EHMT2 is functionally linked, without direction, to [same complex, shared input] CBX3, CHD3, CHD4, E2F6, ERCC6, HDAC1, HDAC2, L3MBTL2, MAX, MBD3, MGA, MTA1, MTA2, MTA3, PCGF6, RBBP4, RBBP7, RING1, RNF2, TFDP1, TTF1, YAF2.
EHMT2 is functionally linked, without direction, to [same complex] EHMT1.
EHMT2 is functionally linked, without direction, to [same reaction] AR, CARM1, NCOA2, VENTX.